CRD-mediated mRNA stability complex
Organism: Homo sapiens
Complex Portal accession: CPX-1080
Also called: coding-region determinant of instability-mediated mRNA stability complex; coding-region instability determinant -mediated mRNA stability complex

mRNA-binding complex that binds to the coding-region determinant of instability (CRD). Stabilizes mRNA (e.g. MYC mRNA) by inhibiting poly(A) tail deadenylation and premature mRNA decay by polysome-associated endonucleases. Active mainly during embryogenesis and tumorigenesis.

Properties: SYNCRIP (HNRNPQ) interacts preferentially with poly(A) and poly(U) RNA sequences. Complex assembles directly on the mRNA.

Gene Ontology: negative regulation of nuclear-transcribed mRNA catabolic process, deadenylation-dependent decay (GO:1900152); positive regulation of cytoplasmic translation (GO:2000767); cytosol (GO:0005829); CRD-mediated mRNA stability complex (GO:0070937); sequence-specific mRNA binding (GO:1990825); CRD-mediated mRNA stabilization (GO:0070934)

Components:
1. messenger RNA (CHEBI:33699)
2. SYNCRIP (Heterogeneous nuclear ribonucleoprotein Q, UniProt O60506)
3. YBX1 (Y-box-binding protein 1, UniProt P67809)
4. HNRNPU (Heterogeneous nuclear ribonucleoprotein U, UniProt Q00839)
5. DHX9 (ATP-dependent RNA helicase A, UniProt Q08211)
6. IGF2BP1 (Insulin-like growth factor 2 mRNA-binding protein 1, UniProt Q9NZI8)

Evidence: physical interaction evidence used in manual assertion (ECO:0000353); intact:EBI-13949334
References: PMID 23640942, PMID 19029303, PMID 11278713, PMID 12024010